Organism: Streptococcus suis (strain 05ZYH33)

Member: Glycerol-3-phosphate dehydrogenase [NAD(P)+], gene gpsA (SSU05_2040), UniProt A4VY17, EC 1.1.1.94
  dihydroxyacetone phosphate + NADH + H(+) => sn-glycerol 3-phosphate + NAD(+) [RHEA:11092]
  dihydroxyacetone phosphate + NADPH + H(+) => sn-glycerol 3-phosphate + NADP(+) [RHEA:11096]
  Location: Cytoplasm
  Function: Catalyzes the reduction of the glycolytic intermediate dihydroxyacetone phosphate (DHAP) to sn-glycerol 3-phosphate (G3P), the key precursor for phospholipid synthesis.
  Evidence for the pathway: by sequence model

Pathway: glycerophospholipid metabolism (membrane lipid metabolism) in Streptococcus suis (strain 05ZYH33).
